A lipid-related gene of Mus musculus (LIPID MAPS Proteome Database).

EC Number: 3.6.1.52
Catalytic Activity: Diphospho-myo-inositol polyphosphate + H(2)O = myo-inositol polyphosphate + phosphate. {ECO:0000269 PubMed:12689335}.
Catalytic Activity: P(1),P(5)-bis(5'-adenosyl)pentaphosphate + H(2)O = adenosine 5'-tetraphosphate + AMP. {ECO:0000269 PubMed:12689335}.
Catalytic Activity: P(1),P(6)-bis(5'-adenosyl)hexaphosphate + H(2)O = adenosine 5'-pentaphosphate + AMP. {ECO:0000269 PubMed:12689335}.
Cofactor: Name=Mg(2+); Xref=ChEBI:CHEBI:18420; Evidence={ECO:0000250}; Name=Mn(2+); Xref=ChEBI:CHEBI:29035; Evidence={ECO:0000250}; Note=Binds 3 Mg(2+) or Mn(2+) ions per subunit. Mn(2+) may be the true cofactor in vivo. {ECO:0000250};
Function: Cleaves a beta-phosphate from the diphosphate groups in PP-InsP5 (diphosphoinositol pentakisphosphate), suggesting that it may play a role in signal transduction. Also able to catalyze the hydrolysis of dinucleoside oligophosphates, with Ap6A and Ap5A being the preferred substrates. The major reaction products are ADP and p4a from Ap6A and ADP and ATP from Ap5A. Also able to hydrolyze 5-phosphoribose 1-diphosphate; however, the relevance of such activity in vivo remains unclear.
Similarity: Belongs to the Nudix hydrolase family. DIPP subfamily. {ECO:0000305}.
Similarity: Contains 1 nudix hydrolase domain. {ECO:0000255 PROSITE-ProRule:PRU00794}.
Subcellular Location: Cytoplasm {ECO:0000250}.
Tissue Specificity: Mainly expressed in testis, liver kidney and, at lower level, in heart, brain, spleen, lung and skeletal muscle. {ECO:0000269 PubMed:12689335}.
Reactome pathways: Inositol phosphate metabolism; Metabolism; Synthesis of pyrophosphates in the cytosol
GO function: diphosphoinositol-polyphosphate diphosphatase activity (IEA); inositol-1,5-bisdiphosphate-2,3,4,6-tetrakisphosphate 1-diphosphatase activity (IEA); inositol-1,5-bisdiphosphate-2,3,4,6-tetrakisphosphate 5-diphosphatase activity (IEA); inositol-1-diphosphate-2,3,4,5,6-pentakisphosphate diphosphatase activity (IEA); inositol-3,5-bisdiphosphate-2,3,4,6-tetrakisphosphate 5-diphosphatase activity (IEA); inositol-3-diphosphate-1,2,4,5,6-pentakisphosphate diphosphatase activity (IEA); inositol-5-diphosphate-1,2,3,4,6-pentakisphosphate diphosphatase activity (IEA); inositol diphosphate tetrakisphosphate diphosphatase activity (IEA); metal ion binding (IEA)
GO component: cytoplasm (IEA)
Domains: NUDIX hydrolase; NUDIX hydrolase domain; NUDIX hydrolase domain-like; NUDIX hydrolase, conserved site

The entry described above is Nudt11, nudix (nucleoside diphosphate linked moiety X)-type motif 11 (Mus musculus).